Organism: Homo sapiens

Regulation collected from pathway and interaction resources:
MMRN2 (Multimerin-2) acts on [this gene product] [ICELLNET, connectomeDB2020; PMID 28671670]

Intercellular roles and location: cell surface, cell surface ligand, ecm, extracellular, intracellular, ligand, plasma membrane transmembrane, receptor, transmembrane, transmembrane predicted

Target: CD248
Identifier: Q9HCU0
Protein name: Endosialin